Pathway figure: Inhibition of the l-mevalonate pathway for immunomodulation
Paper: Regulation of different inflammatory diseases by impacting the mevalonate pathway. Robert Zeiser, et al. Immunology. 2009 May;127(1):18-25. PMC2678178, F1

Caption: Inhibition of the l-mevalonate pathway for immunomodulation. Statins interfere with 3-hydroxy-3-methyl-glutaryl-coenzyme A (HMG-CoA) reductase, the rate-limiting enzyme of the l-mevalonate pathway which causes reduction of farnesylated and geranylgeranylated downstream proteins. Besides others, the GTPases Ras, Rho-B and Rap-1 that play a role in the process of activation and proliferation of T cells are not prenylated, which affects their binding to the T-cell membrane. This shift in active GTPase signalling is connected to a blockade of T helper type 1 (Th1) cytokine production.
